Reaction: NADH + H(+) + 7-dehydrocholesterol + O2 = 27alpha-hydroxy-7-dehydrocholesterol + NAD(+) + H2O
Mass and charge balanced.
Compounds:
- NADH (MNXM10; chebi:57945), C21H27N7O14P2, charge -2, SMILES NC(=O)C1=CN([C@@H]2O[C@H](COP(=O)([O-])OP(=O)([O-])OC[C@H]3O[C@@H](N4C=NC5=C4N=CN=C5N)[C@H](O)[C@@H]3O)[C@@H](O)[C@H]2O)C=CC1
- H(+) (MNXM1; mnx:PROTON), H, charge 1, SMILES [H+]
- 7-dehydrocholesterol (MNXM730454; chebi:17759), C27H44O, charge 0, SMILES CC(C)CCC[C@@H](C)[C@H]1CC[C@H]2C3=CC=C4C[C@@H](O)CC[C@]4(C)[C@H]3CC[C@]12C
- O2 (MNXM735438; chebi:15379), O2, charge 0, SMILES O=O
- 27alpha-hydroxy-7-dehydrocholesterol (MNXM166031; biggM:CE1293), C27H44O2, charge 0, SMILES CC(CO)CCC[C@@H](C)[C@H]1CC[C@@H]2C3=CC=C4C[C@@H](O)CC[C@]4(C)C3CC[C@@]21C
- NAD(+) (MNXM8; chebi:57540), C21H26N7O14P2, charge -1, SMILES NC(=O)C1=CC=C[N+]([C@@H]2O[C@H](COP(=O)([O-])OP(=O)([O-])OC[C@H]3O[C@@H](N4C=NC5=C4N=CN=C5N)[C@H](O)[C@@H]3O)[C@@H](O)[C@H]2O)=C1
- H2O (WATER; mnx:WATER), H2O, charge 0, SMILES [H]O[H]

The same reaction in each source database:
- BiGG: H2O H2O + Nicotinamide adenine dinucleotide + 27alpha-hydroxy-7-dehydrocholesterol = H+ + Nicotinamide adenine dinucleotide - reduced + O2 O2 + Cholesta-5,7-dien-3beta-ol
- VMH: O2 + h + Nicotinamide adenine dinucleotide - reduced + cholesta-5,7-dien-3beta-ol => Water + Nicotinamide adenine dinucleotide + 27alpha-hydroxy-7-dehydrocholesterol

Names: RE2220

Source identifiers: BiGG RE2220C, VMH RE2220C
MetaNetX MNXR103635
